Organism: Bacillus thuringiensis subsp. konkukian (strain 97-27)

Member: Glycerol-3-phosphate dehydrogenase [NAD(P)+], gene gpsA (BT9727_1387), UniProt Q6HL50, EC 1.1.1.94
  dihydroxyacetone phosphate + NADH + H(+) => sn-glycerol 3-phosphate + NAD(+) [RHEA:11092]
  dihydroxyacetone phosphate + NADPH + H(+) => sn-glycerol 3-phosphate + NADP(+) [RHEA:11096]
  Location: Cytoplasm
  Evidence for the pathway: by sequence model
Member: Heptaprenylglyceryl phosphate synthase, gene pcrB (BT9727_0274), UniProt Q6HP96, EC 2.5.1.n9
  sn-glycerol 1-phosphate + all-trans-heptaprenyl diphosphate = 3-heptaprenyl-sn-glycero-1-phosphate + diphosphate [RHEA:33495]
  Cofactors: Mg(2+)
  Evidence for the pathway: by sequence model

Pathway: glycerophospholipid metabolism (membrane lipid metabolism) in Bacillus thuringiensis subsp. konkukian (strain 97-27).
